MNXR197351: R03128

Reaction: Oxaloglycolate (MNXM1369025) = dihydroxyfumarate (MNXM739650)
Mass and charge balanced.
Compounds:
- Oxaloglycolate (MNXM1369025; seedM:cpd02186), C4H2O6, charge -2, SMILES O=C([O-])C(=O)C(O)C(=O)[O-]
- dihydroxyfumarate (MNXM739650; chebi:17795), C4H2O6, charge -2, SMILES O=C([O-])/C(O)=C(\O)C(=O)[O-]

The same reaction in each source database:
- ModelSEED rxn02243 (R03128): Dihydroxyfumarate = Oxaloglycolate
